Candidate Homo sapiens genes, from OCR of the figure and alias matching: CASP8, CASP10, CASP14, CASP2, CASP3, CASP12, CASP7, AKT3, CASP1, CASP9, FOXO6, FOXO1, TP53, CASP4, CASP5, CASP6, AKT1, AKT2, BAD, CHMP2A, PIK3CB, PIK3CD, PIK3CG, PIK3R3, FOXO4, PIK3CA, FOXO3, PIK3R5, PIK3R4, PTEN, BBC3, PIK3R6

Caption: When stress stimuli induce the intrinsic mitochondrial pathway, the Bak or Bax members of the B-cell lymphoma 2 (Bcl-2) family are activated to promote apoptosis. However, activation of the PI3K pathway promotes cell survival by preventing steps in the apoptosis pathway. PI3K activation leads to conversion of phosphatidylinositol 4,5-biphosphate (PIP2) to phosphatidylinositol (3,4,5)-triphosphate (PIP3). This step is also negatively regulated by phosphatase and tensin homolog (PTEN). The conversion of PIP2 to PIP3 leads to the activation of Akt protein. Akt can inhibit the forkhead box protein O1 (FOXO1) transcription factor from translocating into the nucleus to induce pro-apoptotic target genes, preventing apoptosis. Additionally, Akt inhibits the pro-apoptotic protein Bad from inhibiting anti-apoptotic Bcl-2 members like Bcl-2 and Bcl-XL, which in turn is inhibited from activating Bak or Bax thereby also preventing apoptosis.A) Pathways leading to cell survival. Anti-apoptotic HIV proteins (shown in red) expressed early in the virus life cycle that can promote cell survival include Nef, Tat and Vpr. Nef can bind PI3K proteins to increase the conversion of PIP2 to PIP3. This leads to an increase in Akt protein that subsequently leads to inhibition of pro-apoptotic molecules such as Bad from activating apoptosis thereby promoting cell survival. Additionally, Nef can prevent p53 from activating the pro-apoptotic molecule PUMA which directly inhibits Bcl-2 to prevent apoptosis. HIV Tat protein can inhibit PTEN, thereby promoting the PI3K/Akt pathway to promote cell survival. Tat can also directly inhibit FOXO1 transcription factors to prevent the transcription of pro-apoptotic genes, preventing apoptosis. Tat also prevents the pro-apoptotic molecule PUMA from inhibiting Bcl-2. HIV Vpr can lead to the increase of anti-apoptotic molecule Bcl-2 in addition to inhibiting the pro-apoptotic Bak molecule.B) Pathways leading to cell death. When activated, Bax proteins form pores in the mitochondrial membrane, leading to the release of cytochrome C and second mitochondria-derived activator of caspase (Smac) into the cytosol. Cytosolic cytochrome C leads to the formation of the apoptosome that activates caspase-9. Caspase-9 then cleaves pro-caspase -3, -7 into their active caspase-3 and caspase-7 forms, which lead to apoptosis. Multiple HIV proteins (shown in green) can interact with the members of the apoptosis pathway later in the viral life cycle, leading to increased apoptosis. Nef can inhibit both the anti-apoptotic molecules Bcl-2 and Bcl-XL. Higher expression of HIV Vpr can bind and lead to the upregulation of Bak to initiate apoptosis. Higher expression of Tat also leads to the upregulation of Bax, resulting in the release of cytochrome C from the mitochondria and subsequent activation of the caspase cascade. HIV Env protein can inhibit the anti-apoptotic protein Bcl-2 to favour apoptosis. The HIV protease protein also cleaves caspase-8 to the pro-apoptotic Casp8p41 peptide to promote apoptosis. It is likely that the balance of pro-apoptotic versus anti-apoptotic cellular and viral proteins decide the fate of infected cells.C) Modulation of apoptosis pathways using compounds. Compounds (in light blue) that act on different cellular proteins in these pathways could potentially be used to tip the balance toward apoptosis of HIV infected cells. PI3K inhibitors block the conversion of PIP2 to PIP3, decreasing active Akt within a cell to stop Akt from inhibiting apoptosis. Akt inhibitors directly decrease active Akt to prevent Akt from inhibiting apoptosis to ultimately induce apoptosis. Bcl-2 inhibitors such as Venetoclax inhibit anti-apoptotic Bcl-2 to sensitize the cells towards apoptosis. Smac mimetics competitively bind inhibitors of apoptosis proteins like X-linked inhibitor of apoptosis (XIAP) to promote apoptosis. Retinoic acid-inducible gene I (RIG-1) detects viral RNA as well as activating pro-apoptotic Bak/Bax proteins, leading to apoptosis. In addition to viral RNA, RIG-1 inducer compounds like the retinoic acid derivative acitretin can also trigger apoptosis.
Paper: Getting the “kill” into “shock and kill”: strategies to eliminate latent HIV. Youry Kim, et al. Cell Host Microbe. 2018 Jan 10;23(1):14-26. PMC5990418
Pathway figure: Getting the “kill” into “shock and kill”: strategies to eliminate latent HIV
